Text mining of the figure suggests these Mus musculus genes: Mir129, E2f3, Bcl2

Caption: Proposed model of miR-129 function as a potential tumor suppressor in CRC and a sensitizer to 5-FU-based chemotherapy. miR-129 suppresses the protein expression of three critical targets, BCL2, TS, and E2F3. Downregulation of BCL2 activates the intrinsic apoptosis pathway by cleaving caspase-9 and caspase-3. Downregulation of TS and E2F3 inhibits cell proliferation by impacting cell cycle. Thereby, miR-129 exerts a strong antitumor phenotype by induction of apoptosis and impairment of proliferation in tumor cells. Ultimately, this phenotype sensitizes CRC cells to fluoropyrimidine-based chemotherapy
Paper: miR-129 promotes apoptosis and enhances chemosensitivity to 5-fluorouracil in colorectal cancer. M Karaayvaz, et al. Cell Death Dis. 2013 Jun;4(6):e659. PMC3702282, F7
Pathway figure: Proposed model of miR-129 function as a potential tumor suppressor in CRC and a sensitizer to 5-FU-based chemotherapy
